Candidate Homo sapiens genes, from OCR of the figure and alias matching: BDNF, PDK1, RHEB, TSC1, TSC2, MTOR
Candidate Mus musculus genes, from OCR of the figure and alias matching: Bdnf, Pdk1, Rheb, Tsc1, Tsc2, Mtor

Caption: Schematic depicting mTORC1 signaling in a NAC a medium spiny neuron with anterogradely transported BDNF being released from a VTA dopamine neuron terminal and glutamate released from a prefrontal cortex projection neuron. [Note however that BDNF can also be released from PFC projection neurons]. A number of addiction-relevant receptor systems including mGluRs and BDNF (but also dopamine and ionotropic glutamate receptors), can signal via the phosphoinositide-3′ (PI3K) – AKT pathway to regulate mTOR activity. The recruitment of PI3K and the production of phosphatidylinositol 3,4,5-trisphosphate (PIP3) elicits 3-phosphoinositide-dependent protein kinase 1 (PDK1) activity which in turn phosphorylates AKT. AKT activation is then thought to lead to the phosphorylation of tuberin (TSC2). Phosphorylation of TSC2 by AKT reduces TSC1/2 activity and consequently increases mTOR activity; a process that is thought to involve a Rheb-mediated inhibition of FKBP38 (or FKBP12 in the brain, Hoeffer and Klann, ) – the latter being an inhibitory binding protein that prevents mTOR complex 1 formation. FKBP12 prevents the binding of the mTOR complex protein regulatory-associated protein with TOR (Raptor) with the FRB binding domain through a process facilitated by rapamycin (FKBP12-rapamycin). mTORC1 phosphorylates 4E-BPs, a family of translational repressor proteins, which leads to their dissociation from eIF4E, enabling it to form the eIF4F complex for cap binding and participation in the initiation of translation of a range of mRNAs. Thus, mTOR-mediated phosphorylation of 4E-BPs and S6Ks leads to increased translation of mRNA – including transcripts that encode proteins required for synaptic plasticity such as GluR1 AMPARs. Akt, also known as protein kinase B; BDNF, brain-derived neurotrophic factor; ERK, extracellular signal-regulated protein kinase; 4E-BPI, eukaryotic initiation factor 4E-binding protein; FKBP12, FK506-binding protein 12; Gq, Gq-protein; mGluR, metabotropic glutamate receptor; mTOR, mammalian target of rapamycin; NMDAR, N-methyl-d-aspartate receptor; PI3K, phosphoinositide-3 kinase; PIKE, PI3K-enhancer; mTORC1, mTOR complex 1; PDK1, phosphoinositide-dependent kinase 1; PRAS40, proline-rich Akt/PKB substrate 40 kDa; Raptor, regulatory-associated protein with TOR; Rheb, Ras homolog enriched in brain; S6K, p70 S6 kinase; TrkB, tyrosine receptor kinase B; TSC1/2, tuberous sclerosis complex 1 and 2; T, threonine; P, phosphorylation.
Paper: An Emerging Role for the Mammalian Target of Rapamycin in “Pathological” Protein Translation: Relevance to Cocaine Addiction. Christopher V. Dayas, et al. Front Pharmacol. 2012;3:13. PMC3272624, F1
Pathway figure: Schematic depicting mTORC1 signaling in a NAC a medium spiny neuron with anterogradely transported BDNF being released from a VTA dopamine neuron terminal and glutamate released from a prefrontal cortex projection neuron
